One subsystem of Published model mus_musculus, a genome-scale metabolic model of an organism that the file does not name: 39 reactions.
The model file names no subsystems; reactions are grouped by the subsystem or pathway that their identifiers have in BiGG, VMH, KEGG or MetaCyc, so a group may be only a fragment of its pathway.

1. sn-Glycerol-3-phosphate:NAD+ 2-oxidoreductase
   sn-Glycerol 3-phosphate ⇌ NADH + H+ + Glycerone phosphate  (cytosol)

2. sn-Glycerol-3-phosphate:(acceptor) 2-oxidoreductase
   sn-Glycerol 3-phosphate ⇌ Glycerone phosphate + FADH2  (cytosol)

3. Acyl-CoA:glycerone-phosphate O-acyltransferase
   Acyl-CoA + Glycerone phosphate → Acylglycerone phosphate  (cytosol)

4. sn-Glycerol-3-phosphate:(acceptor) 2-oxidoreductase
   FAD_mt + sn-Glycerol 3-phosphate_mt ⇌ Glycerone phosphate_mt + FADH2_mt  (mitochondria)

5. rxn06081
   CDP-diacylglycerol_mt + Phosphatidylglycerol_mt → CMP_mt + Cardiolipin_mt  (mitochondria)

6. Phsophatidyl-L-serine carboxy-lyase
   Phosphatidylserine_mt [mitochondria] → CO2_mt [cytosol] + Phosphatidylethanolamine_mt [mitochondria]

7. 2-Acyl-sn-glycero-3-phosphocholine acylhydrolase
   H2O + 2-Acyl-sn-glycero-3-phosphocholine → Fatty acid + sn-glycero-3-Phosphocholine  (cytosol)

8. L-2-Lysophosphatidylethanolamine aldehydohydrolase
   H2O + 2-Acyl-sn-glycero-3-phosphoethanolamine → Fatty acid + sn-glycero-3-Phosphoethanolamine  (cytosol)

9. Acyl-CoA:sn-glycerol-3-phosphate 2-O-acyltransferase
   Acyl-CoA_mt + sn-Glycerol 3-phosphate_mt → CoA_mt + 2-Acyl-sn-glycerol 3-phosphate_mt  (mitochondria)

10. Acyl-CoA:sn-glycerol-3-phosphate 2-O-acyltransferase
   Acyl-CoA + sn-Glycerol 3-phosphate → 2-Acyl-sn-glycerol 3-phosphate  (cytosol)

11. cardiolipin synthase
   2 Phosphatidylglycerol_mt → Glycerol_mt + Cardiolipin_mt  (mitochondria)

12. ATP:choline phosphotransferase
   ATP + Choline ⇌ ADP + Choline phosphate  (cytosol)

13. CTP:choline-phosphate cytidylyltransferase
   CTP + Choline phosphate → Pyrophosphate + CDP-choline  (cytosol)

14. CDPcholine:1,2-diacylglycerol cholinephosphotransferase
   CDP-choline + 1,2-Diacyl-sn-glycerol → CMP + Phosphatidylcholine  (cytosol)

15. Phosphatidylcholine phosphatidohydrolase
   H2O + Phosphatidylcholine → Choline + Phosphatidate  (cytosol)

16. Acetyl-CoA:choline O-acetyltransferase
   Acetyl-CoA + Choline → Acetylcholine  (cytosol)

17. Acetylcholine aectylhydrolase
   H2O + Acetylcholine → Acetate + Choline  (cytosol)

18. CTP:phosphatidate cytidyltransferase
   CTP + Phosphatidate → Pyrophosphate + CDP-diacylglycerol  (cytosol)

19. CDPdiacylglycerol:sn-glycerol-3-phosphate 3-phosphatidyltransferase
   sn-Glycerol 3-phosphate + CDP-diacylglycerol → CMP + Phosphatidylglycerophosphate  (cytosol)

20. Phosphatidylglycerophosphate phosphohydrolase
   H2O + Phosphatidylglycerophosphate → Phosphatidylglycerol  (cytosol)

21. rxn06081
   CDP-diacylglycerol + Phosphatidylglycerol → CMP + Cardiolipin  (cytosol)

22. cardiolipin synthase
   2 Phosphatidylglycerol → Glycerol + Cardiolipin  (cytosol)

23. Phosphatidylcholine 2-acylhydrolase
   H2O + Phosphatidylcholine → Fatty acid + 1-Acyl-sn-glycero-3-phosphocholine  (cytosol)

24. 1-Acyl-sn-glycero-3-phosphocholine acylhydrolase
   H2O + 1-Acyl-sn-glycero-3-phosphocholine → Fatty acid + sn-glycero-3-Phosphocholine  (cytosol)

25. Phosphatidylcholine:sterol O-acyltransferase
   Phosphatidylcholine + Sterol → Steryl ester + 1-Acyl-sn-glycero-3-phosphocholine  (cytosol)

26. rxn07255
   L-Serine + Phosphatidylcholine → Choline + Phosphatidylserine  (cytosol)

27. Phsophatidyl-L-serine carboxy-lyase
   Phosphatidylserine → CO2 + Phosphatidylethanolamine  (cytosol)

28. Phosphatidylethanolamine phosphatidohydrolase
   H2O + Phosphatidylethanolamine → Ethanolamine + Phosphatidate  (cytosol)

29. ATP:ethanolamine O-phosphotransferase
   ATP + Ethanolamine → ADP + Ethanolamine phosphate  (cytosol)

30. CTP:ethanolamine-phosphate cytidylyltransferase
   CTP + Ethanolamine phosphate → Pyrophosphate + CDP-ethanolamine  (cytosol)

31. CDPethanolamine:1,2-diacylglycerol ethanolaminephosphotransferase
   CDP-ethanolamine + 1,2-Diacyl-sn-glycerol → CMP + Phosphatidylethanolamine  (cytosol)

32. Phosphatidylethanolamine 2-acylhydrolase
   H2O + Phosphatidylethanolamine → Fatty acid + 1-Acyl-sn-glycero-3-phosphoethanolamine  (cytosol)

33. 1-Acyl-sn-glycero-3-phosphoethanolamine aldehydohydrolase
   H2O + 1-Acyl-sn-glycero-3-phosphoethanolamine → Fatty acid + sn-glycero-3-Phosphoethanolamine  (cytosol)

34. S-Adenosyl-L-methionine:phosphatidylethanolamine N-methyltransferase
   S-Adenosyl-L-methionine + Phosphatidylethanolamine → S-Adenosyl-L-homocysteine + Phosphatidyl-N-methylethanolamine  (cytosol)

35. S-Adenosyl-L-methionine:phosphatidyl-N-methylethanolamine
   S-Adenosyl-L-methionine + Phosphatidyl-N-methylethanolamine → S-Adenosyl-L-homocysteine + Phosphatidyl-N-dimethylethanolamine  (cytosol)

36. S-Adenosyl-L-methionine:phosphatidyl-N-methylethanolamine
   S-Adenosyl-L-methionine + Phosphatidyl-N-dimethylethanolamine → S-Adenosyl-L-homocysteine + Phosphatidylcholine  (cytosol)

37. rxn07254
   L-Serine + Phosphatidylethanolamine → Ethanolamine + Phosphatidylserine  (cytosol)

38. Phosphoethanolamine phosphohydrolase
   H2O + Ethanolamine phosphate → Ethanolamine  (cytosol)

39. Phosphocholine phosphohydrolase
   H2O + Choline phosphate → Choline  (cytosol)

Subsystem: Glycerophospholipid metabolism